SynGO synapse annotation of Abl2
GO-CAM causal activity model. Organism: Mus musculus.
Rationale: Background (from abstract): "Immature glutamatergic synapses in cultured neurons contain high-release probability (Pr) presynaptic sites coupled to postsynaptic sites bearing GluN2B-containing NMDA receptors (NMDARs), which mature into low-Pr, GluN2B-deficient synapses ... Loss of the integrin-regulated Abl2/Arg kinase in vivo yields a subpopulation of "immature" high-Pr, GluN2B+ hippocampal synapses ... High-Pr, GluN2B+ synapses are evident in arg-/- animals as early as postnatal day 21 (P21), a time that precedes any observable defects in synapse or dendritic spine number or structure in arg-/- mice...We also demonstrate that, although LTP and LTD are normal in P21 arg-/- slices, both forms of plasticity are significantly altered by P42. These data demonstrate that the integrin-regulated Arg kinase coordinates the maturation of presynaptic and postsynaptic compartments in a subset of hippocampal synapses in vivo, and this coordination is critical for NMDAR-dependent long-term synaptic stability and plasticity." Fig.1: "Pr is increased at synapses in arg-/- hippocampal slices" Fig.2: "Arg-deficient slices exhibit unaffected AMPAR function and larger NMDAR-mediated currents" Fig.3: "arg-/- CA1 neurons have enhanced synaptic NMDAR function" Fig.4: "arg-/- CA1 neurons have longer NMDAR-EPSC decay time constants" Fig.7: "Loss of Arg increases GluN2B-mediated glutamate uncaging-induced NMDAR-EPSCs in a subpopulation of dendritic spines" Fig.8: "Spine head area correlates with NMDAR-uEPSC amplitude only in arg-/- CA1 neurons" Fig.9: "arg-/- slices exhibit age-dependent alterations in NMDAR-dependent LTP and LTD". Experimental description: "arg-/- mice on a mixed 129Sv/J × C57BL/6 background ..."

Annotated activities:
1. activity of Abl2 [PMID 27335408]
   part of: synapse maturation (occurs in glutamatergic synapse (part of hippocampal formation)) [PMID 27335408]

Gene products: Abl2